Organism: Homo sapiens
Source: UniProt location, location

Members (39):
- APPL2, CORO1A, DNM2, HVCN1, INPP5B, IRGM, MCOLN1, MTMR4, OCRL, PIKFYVE, PIP4P1, PIP4P2, RAB10, RAB11B, RAB20, RAB22A, RAB23, RAB31, RAB32, RAB34, RAB38, RAB39A, RAB43, RAB5A, RAB7A, RAB7B, RAB8A, RAB8B, RAB9A, RAB9B, RILP, SLC15A2, SLC48A1, SLC9A9, SYT7, TLR1, TLR2, TLR6, VAMP7

Category: Phagosome membrane